1-(9Z,12Z-octadecadienoyl)-2-(9Z,12Z,15Z-octadecatrienoyl)-sn-glycero-3-phosphocholine (cpd25043) in ModelSEED biochemistry

formula C44H78NO8P, charge 0, mass 779.0; SMILES CC/C=C\C/C=C\C/C=C\CCCCCCCC(=O)O[C@H](COC(=O)CCCCCCC/C=C\C/C=C\CCCCC)COP(=O)([O-])OCC[N+](C)(C)C; InChIKey HZGAVPNEGHQJID-UNBCHYIMSA-N

Synonyms: 1-18:2-2-18:3-phosphatidylcholine; 1-linoleoyl-2-alpha-linolenoyl-phosphatidylcholine; 18:2-18:3-PC; phosphatidylcholine (1-18:2-2-18:3)

MetaCyc CPD-8093

Formed in:
- H2O [inside] + ATP [inside] + 1-(9Z,12Z-octadecadienoyl)-2-(9Z,12Z,15Z-octadecatrienoyl)-sn-glycero-3-phosphocholine [inside] => ADP [inside] + Phosphate [inside] + H+ [inside] + 1-(9Z,12Z-octadecadienoyl)-2-(9Z,12Z,15Z-octadecatrienoyl)-sn-glycero-3-phosphocholine [outside] (rxn18220, EC 3.6.3.1)
- 1,2-(9Z,12Z-octadecadienoyl)-sn-glycero-3-phosphocholine <=> 2 H+ + 1-(9Z,12Z-octadecadienoyl)-2-(9Z,12Z,15Z-octadecatrienoyl)-sn-glycero-3-phosphocholine (rxn22851, EC 1.14.99.-)
- 1-(9Z-octadecenoyl)-2-(9Z,12Z,15Z-octadecatrienoyl)-sn-glycero-3-phosphocholine <=> 2 H+ + 1-(9Z,12Z-octadecadienoyl)-2-(9Z,12Z,15Z-octadecatrienoyl)-sn-glycero-3-phosphocholine (rxn22855, EC 1.14.99.-)
- O2 + 2 H+ + 1,2-(9Z,12Z-octadecadienoyl)-sn-glycero-3-phosphocholine + 2 FERROCYTOCHROME-B5 <=> 2 H2O + 1-(9Z,12Z-octadecadienoyl)-2-(9Z,12Z,15Z-octadecatrienoyl)-sn-glycero-3-phosphocholine + 2 FERRICYTOCHROME-B5 (rxn41517)
- O2 + 2 H+ + 1-(9Z-octadecenoyl)-2-(9Z,12Z,15Z-octadecatrienoyl)-sn-glycero-3-phosphocholine + 2 FERROCYTOCHROME-B5 <=> 2 H2O + 1-(9Z,12Z-octadecadienoyl)-2-(9Z,12Z,15Z-octadecatrienoyl)-sn-glycero-3-phosphocholine + 2 FERRICYTOCHROME-B5 (rxn47544)
Consumed in:
- 1-(9Z,12Z-octadecadienoyl)-2-(9Z,12Z,15Z-octadecatrienoyl)-sn-glycero-3-phosphocholine <=> 2 H+ + 1,2-(9Z,12Z,15Z-octadecatrienoyl)-sn-glycero-3-phosphocholine (rxn22845, EC 1.14.99.-)
- O2 + 2 H+ + 1-(9Z,12Z-octadecadienoyl)-2-(9Z,12Z,15Z-octadecatrienoyl)-sn-glycero-3-phosphocholine + 2 FERROCYTOCHROME-B5 <=> 2 H2O + 1,2-(9Z,12Z,15Z-octadecatrienoyl)-sn-glycero-3-phosphocholine + 2 FERRICYTOCHROME-B5 (rxn41503)